A KEGG ortholog group

## Pathways
* Oxidative phosphorylation (map00190)

## Functional classification
* KEGG Orthology (KO) > Brite Hierarchies > Protein families: metabolism > Protein phosphatases and associated proteins
* Enzymes > 3. Hydrolases > 3.6  Acting on acid anhydrides > 3.6.1  In phosphorus-containing anhydrides > 3.6.1.1  inorganic diphosphatase
* Protein phosphatases and associated proteins > HAD phosphatases > Other HAD phosphatases

This ortholog is phospholysine phosphohistidine inorganic pyrophosphate phosphatase.
KEGG ortholog K11725
Symbol: LHPP
EC: 3.6.1.1, 3.1.3.-

## Genes in model organisms
* Homo sapiens (human): LHPP
* Mus musculus (house mouse): Lhpp
* Caenorhabditis elegans (nematode): lhpp-1
* Rattus norvegicus (rat): Lhpp
* Danio rerio (zebrafish): lhpp

## Cross-references
* GO: 0004427

## References
* Yokoi F et al. Molecular cloning of a cDNA for the human phospholysine phosphohistidine inorganic pyrophosphate phosphatase. J Biochem 133:607-14 (2003) doi:10.1093/jb/mvg078
